MNXR185812: reaction in the MetaNetX namespace

Reaction: 2 tetra-mu3-sulfido-tetrairon(0) + NifB = NifB-with-K-cluster
Not balanced or not checked.
Compounds:
- tetra-mu3-sulfido-tetrairon(0) (MNXM732008; chebi:33725), H4Fe4S4, charge 0, SMILES [H]S12[Fe]3S4([H])[Fe]1S1([H])[Fe]2S3([H])[Fe]41
- NifB (MNXM744382; seedM:cpd37213), C6H11N2O2S2*4, charge 1, SMILES [*][NH2+][C@@H](CS)C(=O)[*][*][NH2+][C@@H](C[S-])C([*])=O
- NifB-with-K-cluster (MNXM744354; seedM:cpd37095), C6H16Fe8N2O2S10*4, charge 0, SMILES [*]N[C@@H](CS[Fe]12[SH]3[Fe]4[SH]5[Fe]3[SH]1[Fe]5[SH]42)C(=O)[*][*]N[C@@H](CS[Fe]12[SH]3[Fe]4[SH]5[Fe]3[SH]1[Fe]5[SH]42)C([*])=O

The same reaction in each source database:
- ModelSEED rxn44593: 4 H+ + 2 4Fe-4S + NifB = NifB-with-K-cluster
